# platelet-derived growth factor subunit B
KEGG ortholog K17386
Symbol: PDGFB

Pathways:
EGFR tyrosine kinase inhibitor resistance (map01521)
MAPK signaling pathway (map04010)
Ras signaling pathway (map04014)
Rap1 signaling pathway (map04015)
Calcium signaling pathway (map04020)
Phospholipase D signaling pathway (map04072)
PI3K-Akt signaling pathway (map04151)
Focal adhesion (map04510)
Integrin signaling (map04518)
Gap junction (map04540)
JAK-STAT signaling pathway (map04630)
Regulation of actin cytoskeleton (map04810)
Kaposi sarcoma-associated herpesvirus infection (map05167)
Pathways in cancer (map05200)
MicroRNAs in cancer (map05206)
Renal cell carcinoma (map05211)
Glioma (map05214)
Prostate cancer (map05215)
Melanoma (map05218)
Choline metabolism in cancer (map05231)
Fluid shear stress and atherosclerosis (map05418)

Diseases:
Malignant pleural mesothelioma (H00015)
Glioma (H00042)
Meningioma (H01556)
Familial idiopathic basal ganglia calcification (H01574)

Functional classification:
KEGG Orthology (KO) > Brite Hierarchies > Protein families: signaling and cellular processes > Cytokines and neuropeptides
KEGG Orthology (KO) > Brite Hierarchies > Protein families: signaling and cellular processes > Glycosaminoglycan binding proteins
Cytokines and neuropeptides > Cytokines > Growth factors (RTK binding)
Glycosaminoglycan binding proteins > Heparan sulfate / Heparin > Growth factors/receptors

Genes in model organisms:
Homo sapiens (human): PDGFB
Mus musculus (house mouse): Pdgfb
Rattus norvegicus (rat): Pdgfb
Danio rerio (zebrafish): pdgfba

Cross-references:
GO: 0005161

References:
Rao CD et al. Structure and sequence of the human c-sis/platelet-derived growth factor 2 (SIS/PDGF2) transcriptional unit. Proc Natl Acad Sci U S A 83:2392-6 (1986) PMID:3517869
